MNXR186530: reaction in the MetaNetX namespace

Reaction: NAD(P) (MNXM137) + L-quinate (MNXM736788) = NAD(P)H (MNXM162231)
Not balanced or not checked.
Compounds:
- NAD(P) (MNXM137; metacycM:NAD-P-OR-NOP), C21H25N7O14P2*, charge -1, SMILES [*]O[C@@H]1[C@H](O)[C@@H](COP(=O)([O-])OP(=O)([O-])OC[C@H]2O[C@@H]([N+]3=CC=CC(C(N)=O)=C3)[C@H](O)[C@@H]2O)O[C@H]1N1C=NC2=C(N)N=CN=C21
- L-quinate (MNXM736788; chebi:29751), C7H11O6, charge -1, SMILES O=C([O-])[C@]1(O)C[C@@H](O)[C@@H](O)[C@H](O)C1
- NAD(P)H (MNXM162231; metacycM:NADH-P-OR-NOP), C21H26N7O14P2*, charge -2, SMILES [*]O[C@@H]1[C@H](O)[C@@H](COP(=O)([O-])OP(=O)([O-])OC[C@H]2O[C@@H](N3C=CCC(C(N)=O)=C3)[C@H](O)[C@@H]2O)O[C@H]1N1C=NC2=C1N=CN=C2N

The same reaction in each source database:
- ModelSEED rxn45834: Quinate + NAD-P-OR-NOP = H+ + NADH-P-OR-NOP
